Complex: PLXNA1-RANBPM complex
Species: Homo sapiens
Database: CORUM
Description: RanBPM has the potential to link Plexin-A receptors to retrograde transport and microtubule function in axonal guidance.
Functions: retrograde transport, vesicle recycling within Golgi; signaling; neuron projection development
Cell line: HEK 293T cells
Purification: anti tag coimmunoprecipitation
Reference: PMID 16672672

Subunits (2):
- PLXNA1 (plexin A1): Plexin-A1
- RANBP9 (RAN binding protein 9): Ran-binding protein 9
